Candidate Mus musculus genes, from OCR of the figure and alias matching: oh, Tal, Sts

Caption: Biosynthesis of resveratrol via the phenylalanine/polymalonate pathway. PAL, phenylalanine ammonia lyase; TAL, tyrosine ammonia lyase; C4H, cinnamate-4-hydroxylase; 4CL, para-coumaric acid: coenzyme A ligase; STS, stilbene synthase.
Paper: Metabolic Engineering of Yeast and Plants for the Production of the Biologically Active Hydroxystilbene, Resveratrol. Philippe Jeandet, et al. J Biomed Biotechnol. 2012;2012:579089. PMC3359829, F2
Pathway figure: Biosynthesis of resveratrol via the phenylalanine/polymalonate pathway
